Relations of Homo sapiens KCTD5 in Comparative Toxicogenomics Database, through Pathway Commons
Gene-to-gene relations here were derived automatically, often by joining two papers through a shared chemical. They need not mean that one gene acts on the other.

KCTD5 has its state changed by ABCC1 [PMID 12018890, 23052202, 26598702]; AQP9 [PMID 15336539, 16968895, 19100828, 23563754, 25953102, 26598702]; CSF3 [PMID 22940758, 26598702]; SLC2A1 [PMID 17064664, 26598702].
KCTD5 is affected by (+)-catechin [PMID 24763279]; 2-methylcholine [PMID 21179406]; Arsenic Trioxide [PMID 26598702]; CGP 52608 [PMID 28238834]; FR900359 [PMID 37730182]; Licochalcone B [PMID 33647349]; N(alpha)-methyl-L-tryptophan [PMID 31054353]; Resveratrol [PMID 23557933]; Zinc deficiency [PMID 18593933, 22171008]; acrolein [PMID 32699268]; acrylamide [PMID 32763439]; aflatoxin B1 [PMID 30157460]; alpha-pinene [PMID 32699268]; aristolochic acid A [PMID 33212167]; benzo[a]pyrene [PMID 27901495]; benzo[a]pyrene diol epoxide I [PMID 19150397]; benzo[e]pyrene [PMID 30157460]; bisphenol A [PMID 25181051, 29275510]; cobalt dichloride [PMID 19320972, 19376846]; copper(II) sulfate [PMID 19549813]; cyclosporin A [PMID 20106945]; ivermectin [PMID 32959892]; methapyrilene [PMID 30157460]; nickel atom [PMID 25583101]; ozone [PMID 32699268].
KCTD5 is affected by rotenone [PMID 33512557]; urethane [PMID 28818685]; valproic acid [PMID 29154799]; volatile organic compound [PMID 32699268]; zoledronic acid [PMID 20977926].
KCTD5 is in a complex with RORA.